Reaction catalysed:
- (2E,6E)-farnesyl diphosphate = (+)-aristolochene + diphosphate
Rhea reactions: (2E,6E)-farnesyl diphosphate = (+)-aristolochene + diphosphate (RHEA:19825)
Cofactors recorded on its proteins: Mg(2+) (5)
Pathways recorded on its proteins:
- Sesquiterpene biosynthesis; aristolochene biosynthesis; aristolochene from farnesyl diphosphate (5)

Swiss-Prot proteins (5 in 5 organisms):
- Aspergillus terreus: Ari1 (Q9UR08)
- Penicillium expansum (Blue mold rot fungus): TS1 (A0A0A2JB87)
- Penicillium roqueforti: prx2 (Q03471)
- Penicillium roqueforti (strain FM164): prx2 (W6Q4Q9)
- Penicillium rubens (strain ATCC 28089 / DSM 1075 / NRRL 1951 / Wisconsin 54-1255) (Penicillium chrysogenum): pxr2 (B6H063)

This is EC 4.2.3.9, aristolochene synthase.
Other names: sesquiterpene cyclase; trans,trans-farnesyl diphosphate aristolochene-lyase
Class: Lyases (EC 4.-.-.-) > Carbon-oxygen lyases (EC 4.2.-.-) > Acting on phosphates (EC 4.2.3.-)
Comments:
- The initial internal cyclization produces the monocyclic intermediate germacrene A; further cyclization and methyl transfer converts the intermediate into aristolochene.
- While in some species germacrene A remains as an enzyme-bound intermediate, it has been shown to be a minor product of the reaction in Penicillium roqueforti (see also EC 4.2.3.23).
- Aristolochene is the likely parent compound for a number of sesquiterpenes produced by filamentous fungi.
- Formerly EC 2.5.1.40 and EC 4.1.99.7.
